SIK2: innate immunity interactions
Curated in InnateDB. Organism: Homo sapiens.

Phosphorylation of SIK2 by AKT2 (phosphorylation; AKT2 as enzyme, SIK2 as enzyme target). in-gel kinase assay, PMID 17805301